Pathway figure: Schematic diagram depicting how luteolin inhibits airway allergic responses
Paper: Luteolin Attenuates Allergic Nasal Inflammation via Inhibition of Interleukin-4 in an Allergic Rhinitis Mouse Model and Peripheral Blood From Human Subjects With Allergic Rhinitis. Kai-Li Liang, et al. Front Pharmacol. 2020;11:291. PMC7093717, F8
Text mining of the figure suggests these Homo sapiens genes: JAK1, JAK3, JAK2, STAT6, GATA3

Caption: Schematic diagram depicting how luteolin inhibits airway allergic responses. (A) Luteolin inhibits IL-4 induced airway inflammatory responses. (B) Luteolin acts through the IL-4/STAT6/GATA3 signaling pathway.
